PLD2
Organism: Homo sapiens

Complexes listed under this subunit:
- PLD2 x2 [PDB; PDB:6ohp, PDB:6ohq, PDB:6ohs, PDB:6ohm, PDB:7svp, PDB:6oho]